Organism: Homo sapiens
Source: CORUM
Purification: anti tag coimmunoprecipitation; pull down
Reference: PMID 15735739

Subunits (2):
- BRCA1 (BRCA1 DNA repair associated): Breast cancer type 1 susceptibility protein
- SMAD3 (SMAD family member 3): Mothers against decapentaplegic homolog 3

Complex: BRCA1-SMAD3 complex
Interaction is mediated by the MH1 domain of Smad3 and the C-terminal part of BRCA1.
Functions: nucleus; DNA repair; regulation of DNA-templated transcription; cell cycle; transforming growth factor beta receptor signaling pathway; regulation of RNA biosynthetic process
Disease: BRCA1 is involved in breast cancer.
